AA (PW064722)

Organism: Homo sapiens
Category: Signaling

Proteins:
Serine/threonine-protein kinase mTOR (MTOR, P42345)